ZDB-PUB-190615-13 vascular smooth muscle differentiation
GO-CAM causal activity model. Organism: Danio rerio.

Activities:
1. activity of foxc1a [PMID 31199900]
   is causally upstream of or within, positive effect (+) vascular associated smooth muscle cell differentiation [PMID 31199900]
Other statements:
- foxc1a
- molecular_function
- vascular associated smooth muscle cell differentiation

Gene products: foxc1a